Ortholog: matrix metalloproteinase-1 (interstitial collagenase)
KEGG ortholog K01388
Symbol: MMP1
EC: 3.4.24.7

## Pathways
* PPAR signaling pathway (map03320)
* IL-17 signaling pathway (map04657)
* Relaxin signaling pathway (map04926)
* Coronavirus disease - COVID-19 (map05171)
* Pathways in cancer (map05200)
* Bladder cancer (map05219)
* Rheumatoid arthritis (map05323)
* Lipid and atherosclerosis (map05417)

## Diseases
* Choriocarcinoma (H00028)
* Chronic obstructive pulmonary disease (COPD) (H01714)

## Functional classification
* KEGG Orthology (KO) > Brite Hierarchies > Protein families: metabolism > Peptidases and inhibitors
* Enzymes > 3. Hydrolases > 3.4  Acting on peptide bonds (peptidases) > 3.4.24  Metalloendopeptidases > 3.4.24.7  interstitial collagenase
* Peptidases and inhibitors > Metallo peptidases > Family M10

## Genes in model organisms
* Homo sapiens (human): MMP1
* Mus musculus (house mouse): Mmp1a, Mmp1b
* Rattus norvegicus (rat): Mmp1b, Mmp1

## References
* Templeton NS et al. Cloning and characterization of human tumor cell interstitial collagenase. Cancer Res 50:5431-7 (1990) PMID:2167156
* Fanjul-Fernandez M et al. Matrix metalloproteinases: evolution, gene regulation and functional analysis in mouse models. Biochim Biophys Acta 1803:3-19 (2010) doi:10.1016/j.bbamcr.2009.07.004
* Amalinei C et al. Biology of metalloproteinases. Rom J Morphol Embryol 48:323-34 (2007)
